An enzyme

Reaction
Narrow endopeptidase specificity. Cleaves Pro-Leu-Ala-Gln-Ala!Val-Arg-Ser-Ser-Ser in the membrane-bound, 26-kDa form of tumour necrosis factor alpha (TNFalpha). Similarly cleaves other membrane-anchored, cell-surface proteins to "shed" the extracellular domains

Name of this enzyme: ADAM 17 endopeptidase
EC 3.4.24.86
Class: Hydrolases > Acting on peptide bonds (peptidases) > Metalloendopeptidases
Also called: tumor necrosis factor alpha-converting enzyme; TACE

Comment
In peptidase family M12. In vivo, the cleavage of tumour necrosis factor alpha precursor releases the soluble, 17-kDa TNFalpha, which induces inflammation.

Orthologs
disintegrin and metalloproteinase domain-containing protein 17 (ADAM17, TACE, K06059): human ADAM17

History
EC 3.4.24.86 created 2003

References
Black RA. Tumor necrosis factor-alpha converting enzyme. Int J Biochem Cell Biol 34:1-5 (2002) PMID:11733179
